A glycan

Properties
* Mass: 161.2 (Ino-P)
* Composition: (GlcN)1 (Ino-P)1

Pathways
* Glycosylphosphatidylinositol (GPI)-anchor biosynthesis (map00563)
* Metabolic pathways (map01100)

Modules
* GPI-anchor biosynthesis, core oligosaccharide (M00065)

The glycan described above: (GlcN)1 (Ino-P)1
KEGG glycan G00144

Comment
* Same as: C04248
